Organism: Homo sapiens

Regulation collected from pathway and interaction resources:
1. SGK1 (Serine/threonine-protein kinase Sgk1) activates (majority of sources) or inhibits [this gene product] [HPRD, NetworKIN, PhosphoSite, REACH, RLIMS-P, SIGNOR, Sparser, dbPTM, iPTMnet, phosphoELM; PMID 17570479, 20416281, 33003561, 15461589, 18787837, 19602587, 19682504, 23581296, 24265802, 25273559, 25712528, 26379195, 26500492, 26809587, 27894074, 28464351, 28775290, 29150437, 31442424, 31665227, 32728395, 34956089, 15302935, 16964243, 17081983, 18669648, 19369195, 19413330, 19690332]
2. PRKACA (cAMP-dependent protein kinase catalytic subunit alpha) acts on [this gene product] [HPRD, HPRD-phos, PhosphoSite, iPTMnet, phosphoELM; PMID 16964243, 17220478, 18491316, 18669648, 18767875, 19413330, 19651622, 19664994, 20068231, 20166139]
3. PIM1 (Serine/threonine-protein kinase pim-1) inhibits [this gene product] [PhosphoSite, REACH, SIGNOR, Sparser; PMID 17220478, 21719465, 33398037]
4. GSK3B (Glycogen synthase kinase-3 beta) acts on [this gene product] [REACH, iPTMnet; PMID 20416281, 26125440]
5. SGK3 (Serine/threonine-protein kinase Sgk3) inhibits [this gene product] [HPRD, PhosphoSite, SIGNOR, Sparser, phosphoELM; PMID 31665227, 25458846]
6. MYC (Myc proto-oncogene protein) inhibits [this gene product] [BioGRID, Wang; PMID 12962147]
7. TP53 (Cellular tumor antigen p53) activates [this gene product] [SPIKE, Wang; PMID 18431400]
8. Signalling regulators without a cited paper, each activates [this gene product]: ARNT, HIF1A, PTEN [Wang]
9. Signalling regulators without a cited paper, each acts on [this gene product]: GSK3A [HPRD, PhosphoSite, iPTMnet, phosphoELM]; SGK2 [HPRD, PhosphoSite, phosphoELM]
10. Signalling regulators without a cited paper, each inhibits [this gene product]: MAX [Wang]
11. MYCN (N-myc proto-oncogene protein) inhibits (majority of sources) or activates [this gene product] [ExTRI, IntAct, NTNU.Curated, TRRUST, DoRothEA confidence A; PMID 10381566, 11936845, 14734473, 18455888, 19322780, 23554972, 23899187]
12. MYC (Myc proto-oncogene protein) represses transcription of [this gene product] [ExTRI, GEREDB, NTNU.Curated, RegNetwork, TRED, TRRUST, DoRothEA confidence A; PMID 10381566, 11936845, 18455888, 21976667]
13. TP53 (Cellular tumor antigen p53) induces transcription of [this gene product] [DoRothEA-reviews, ExTRI, ReMap, RegNetwork, SIGNOR, TRED, DoRothEA confidence A; PMID 11237058, 15377670, 17442733, 18431400]
14. EGR1 (Early growth response protein 1) induces transcription of [this gene product] [ExTRI, NTNU.Curated, PAZAR, DoRothEA confidence D; PMID 17909017, 20348948, 23212942]
15. AR (Androgen receptor) induces transcription of [this gene product] [IntAct, TRRUST, DoRothEA confidence A; PMID 17075604]
16. ETS1 (Protein C-ets-1) represses transcription of [this gene product] [PAZAR, TRRUST, DoRothEA confidence A; PMID 18381358]
17. FOXD3 (Forkhead box protein D3) induces transcription of [this gene product] [ExTRI, NTNU.Curated, TRRUST, DoRothEA confidence D; PMID 24269992]
18. FOXP3 (Forkhead box protein P3) regulates transcription of [this gene product] [HTRIdb; PMID 20554955]
19. MAX (Protein max) represses transcription of [this gene product] [ExTRI, GEREDB, NTNU.Curated; PMID 10381566]
20. PBX1 (Pre-B-cell leukemia transcription factor 1) induces transcription of [this gene product] [ExTRI, NTNU.Curated; PMID 11237058]
21. SIRT1 (NAD-dependent protein deacetylase sirtuin-1) induces transcription of [this gene product] [TRRUST; PMID 16314423]
22. SP1 (Transcription factor Sp1) induces transcription of [this gene product] [ExTRI, NTNU.Curated; PMID 17909017]
23. TBX2 (T-box transcription factor TBX2) induces transcription of [this gene product] [ExTRI, NTNU.Curated; PMID 20348948]
24. TCF3 (Transcription factor E2-alpha) induces transcription of [this gene product] [ExTRI, NTNU.Curated; PMID 11237058]
25. YBX1 (Y-box-binding protein 1) induces transcription of [this gene product] [SIGNOR; PMID 17072343]
26. Transcription factors without a cited paper, each regulates transcription of [this gene product]: ERG [IntAct, ReMap, DoRothEA confidence B]
27. hsa-miR-182-5p targets the mRNA of [this gene product] [miRTarBase; PMID 23874837]
28. hsa-miR-769-3p targets the mRNA of [this gene product] [ncRDeathDB; PMID 25081069]
29. Phosphorylation at Thr328 by SGK1 [HPRD, PhosphoSite, REACH, phosphoELM; PMID 15461589, 20416281, 32728395]; SGK2 [HPRD, PhosphoSite, phosphoELM]; SGK3 [HPRD, PhosphoSite, phosphoELM]
30. Phosphorylation at Ser330 by SGK1 [HPRD, KEA, PhosphoSite, REACH, RLIMS-P, SIGNOR, Sparser, dbPTM, phosphoELM; PMID 17570479, 15461589, 20416281, 25712528, 26379195, 26500492, 32728395, 15302935, 16964243, 17081983, 18669648, 19413330, 19690332]; PRKACA [HPRD, KEA, PhosphoSite, phosphoELM; PMID 16964243, 17220478, 18669648, 18767875, 19413330, 19651622, 19664994, 20068231, 20166139]; PIM1 [PhosphoSite, REACH, SIGNOR, Sparser; PMID 33398037]; SGK2 [HPRD, PhosphoSite, phosphoELM]; SGK3 [HPRD, PhosphoSite, phosphoELM]
31. Phosphorylation at Ser332 by SGK1 [dbPTM; PMID 18669648, 19413330]
32. Phosphorylation at Ser342 by GSK3A [PhosphoSite, phosphoELM]
33. Phosphorylation at Thr346 by SGK1 [PhosphoSite, REACH, RLIMS-P, SIGNOR, Sparser, dbPTM, phosphoELM; PMID 15461589, 18787837, 19602587, 19682504, 20416281, 23581296, 24265802, 25273559, 25712528, 26379195, 26809587, 27894074, 28464351, 28775290, 29150437, 31442424, 31665227, 32728395, 34956089]; SGK3 [PhosphoSite, Sparser, phosphoELM; PMID 31665227]; SGK2 [PhosphoSite, phosphoELM]
34. Phosphorylation at Ser352 by GSK3A [HPRD, PhosphoSite, phosphoELM]
35. Phosphorylation at Thr356 by SGK1 [PhosphoSite, REACH, SIGNOR, Sparser, dbPTM; PMID 15461589, 18787837, 19682504, 26379195, 28464351]
36. Phosphorylation at Ser362 by GSK3A [PhosphoSite]
37. Phosphorylation at Ser364 by SGK1 [dbPTM; PMID 18669648, 19369195, 19413330]
38. Phosphorylation at Thr366 by PRKACA [HPRD, KEA, PhosphoSite, phosphoELM; PMID 17220478, 18491316, 18669648, 19651622, 20068231, 20166139]; SGK1 [HPRD, PhosphoSite, REACH, SIGNOR, Sparser, phosphoELM; PMID 15461589, 18787837, 19682504, 26379195, 28464351]
39. Binding partners, no direction known: ACSL3 [HPRD, SPIKE; PMID 17220478, 17145710]; ACTG1 [HPRD, SPIKE; PMID 17220478]; AP1M2 [HPRD, SPIKE; PMID 17220478, 17145710]; AP2M1 [HPRD, SPIKE; PMID 17220478, 17145710]; ARL4D [HPRD, SPIKE; PMID 16169070]; ATP1A1 [HINT, HPRD, SPIKE; PMID 17220478, 35271311, 17145710]; CANX [HPRD, SPIKE; PMID 17220478, 17145710]; CDH1 [HPRD, SPIKE; PMID 17220478, 17145710]; CLTC [HPRD, SPIKE; PMID 17220478, 17145710]; CNDP2 [HPRD, SPIKE; PMID 17220478, 17145710]; COPB2 [HPRD, SPIKE; PMID 17220478, 17145710]; CTNNB1 [HPRD, SPIKE; PMID 17220478, 17145710]; DDX1 [HPRD, SPIKE; PMID 17220478, 17145710]; DDX5 [HPRD, SPIKE; PMID 17220478, 17145710]; DLST [HPRD, SPIKE; PMID 17220478, 17145710]; EEF1G [HPRD, SPIKE; PMID 17220478, 17145710]; EEF2 [HPRD, SPIKE; PMID 17220478, 17145710]; EIF2S3 [HPRD, SPIKE; PMID 17220478, 17145710]; EIF3E [HPRD, SPIKE; PMID 17220478, 17145710]; EWSR1 [HPRD, SPIKE; PMID 17220478, 17145710]; FASN [HPRD, SPIKE; PMID 17220478, 17145710]; HNRNPF [HPRD, SPIKE; PMID 17220478, 17145710]; HNRNPH1 [HPRD, SPIKE; PMID 17220478, 17145710]; HNRNPU [HPRD, SPIKE; PMID 17220478, 17145710]; HSD17B4 [HPRD, SPIKE; PMID 17220478, 17145710]; HSP90AA1 [HPRD, SPIKE; PMID 17220478, 17145710]; HSPA5 [HPRD, SPIKE; PMID 17220478, 17145710]; ILF3 [HPRD, SPIKE; PMID 17220478, 17145710]; KIF5B [HPRD, SPIKE; PMID 17220478, 17145710]; LDHA [HPRD, SPIKE; PMID 17220478, 17145710]
40. Binding partners, no direction known: MAOA [HPRD, SPIKE; PMID 17220478, 17145710]; MME [HPRD, SPIKE; PMID 17220478, 17145710]; NCL [HPRD, SPIKE; PMID 17220478, 17145710]; PABPC1 [HPRD, SPIKE; PMID 17220478, 17145710]; PHYHIP [HPRD, SPIKE; PMID 16169070]; PKM [HPRD, SPIKE; PMID 17220478, 17145710]; PPP2R2A [HPRD, SPIKE; PMID 17220478, 17145710]; PSMC2 [HPRD, SPIKE; PMID 17220478, 17145710]; PSMC3 [HPRD, SPIKE; PMID 17220478, 17145710]; PSMD2 [HPRD, SPIKE; PMID 17220478, 17145710]; RPL24 [HPRD, SPIKE; PMID 17220478, 17145710]; RPL3 [HPRD, SPIKE; PMID 17220478, 17145710]; RPL4 [HPRD, SPIKE; PMID 17220478, 17145710]; RPN2 [HPRD, SPIKE; PMID 17220478, 17145710]; RPS16 [HPRD, SPIKE; PMID 17220478, 17145710]; RPS20 [HPRD, SPIKE; PMID 17220478, 17145710]; RPS26 [HPRD, SPIKE; PMID 17220478, 17145710]; RPS3 [HPRD, SPIKE; PMID 17220478, 17145710]; RPS6 [HPRD, SPIKE; PMID 17220478, 17145710]; RPS8 [HPRD, SPIKE; PMID 17220478, 17145710]; RUVBL2 [HPRD, SPIKE; PMID 17220478, 17145710]; S100B [HPRD, SPIKE; PMID 12493777, 16189514]; SEC23A [HPRD, SPIKE; PMID 17220478, 17145710]; SHMT2 [HPRD, SPIKE; PMID 17220478, 17145710]; TARS1 [HPRD, SPIKE; PMID 17220478, 17145710]; TLE3 [HPRD, SPIKE; PMID 17220478, 17145710]; UPF1 [HPRD, SPIKE; PMID 17220478, 17145710]; VCP [HPRD, SPIKE; PMID 17220478, 17145710]; YWHAG [HINT, IntAct, SPIKE; PMID 17353931, 36931259, 17145710]

Intercellular roles and location: intracellular, plasma membrane

Target: NDRG1
Identifier: Q92597
Protein name: Protein NDRG1